Biotin biosynthesis in Synechococcus elongatus (strain ATCC 33912 / PCC 7942 / FACHB-805) (Anacystis nidulans R2)

Class: Cofactor biosynthesis

Sub-pathway: 7,8-diaminononanoate from 8-amino-7-oxononanoate (SAM route)
Step 1 of 1: Adenosylmethionine-8-amino-7-oxononanoate aminotransferase, gene bioA (Synpcc7942_0031), UniProt Q31SA6, EC 2.6.1.62
  (8S)-8-amino-7-oxononanoate + S-adenosyl-L-methionine = S-adenosyl-4-methylsulfanyl-2-oxobutanoate + (7R,8S)-7,8-diammoniononanoate [RHEA:16861]
  Cofactors: pyridoxal 5'-phosphate
  Location: Cytoplasm
  Evidence for the pathway: by sequence model

Sub-pathway: biotin from 7,8-diaminononanoate
Step 2 of 2: Biotin synthase, gene bioB (Synpcc7942_0419), UniProt Q31R68, EC 2.8.1.6
  (4R,5S)-dethiobiotin + (sulfur carrier)-SH + 2 reduced [2Fe-2S]-[ferredoxin] + 2 S-adenosyl-L-methionine = (sulfur carrier)-H + biotin + 2 5'-deoxyadenosine + 2 L-methionine + 2 oxidized [2Fe-2S]-[ferredoxin] [RHEA:22060]
  Cofactors: [4Fe-4S] cluster, [2Fe-2S] cluster
  Function: Catalyzes the conversion of dethiobiotin (DTB) to biotin by the insertion of a sulfur atom into dethiobiotin via a radical-based mechanism.
  Evidence for the pathway: by sequence model
